Kinetic measurements of one enzymatic reaction
Homo sapiens: Xaa-Pro aminopeptidase (EC 3.4.11.9), XPNPEP1 (Q9NQW7). Source: Cloning, expression, and characterization of human cytosolic aminopeptidase P: a single manganese(II)-dependent enzyme (PMID 11106490).
  forward direction; tissue pancreatic adenocarcinoma cell; cofactor Mn2+; recombinant; pH 8.2, 37 °C; concentration(unknown compound) 0.001 mg/ml, kcat 90.01 s^-1, specific enz. activity 0.001285 ± 0.000105 mol s^-1 g^-1

Reaction: H2O + Substance P <-> Arg-Pro + Lys-Pro-Gln-Gln-Phe-Phe-Gly-Leu-Met-NH2 (SABIO-RK)